choline O-acetyltransferase (EC 2.3.1.6): catalytic mechanism

Choline acetyltransferase synthesises the neurotransmitter acetylcholine from choline in neurones and other cell types. It catalyses the reversible transfer of an acetyl group between acetyl CoA and choline, and belongs to the choline/carnitine acyltranserase family which also includes enzymes involved in fatty acid metabolism.
Reference protein: Choline O-acetyltransferase, Chat (P32738) of Rattus norvegicus (Rat)
Reaction: acetyl-CoA(4-) (CHEBI:57288) + choline (CHEBI:15354) => acetylcholine (CHEBI:15355) + coenzyme A(4-) (CHEBI:57287)

Mechanism proposal 1 (rating 3 of 3): His 334 acts as a general base to remove the proton from the choline OH group as the oxygen attacks the carbonyl of acetyl CoA. The resulting tetrahedral oxyanion intermediate is stabilised by Ser 550. Collapse of the tetrahedral intermediate releases CoA which is protonated by the His 334. Tyr 95 and Pro 108 function to stabilise the unprotonated form of His 334 N-epsilon so that it can act as a general base in the first step of the reaction.
References: Structure of Human Carnitine Acetyltransferase: MOLECULAR BASIS FOR FATTY ACYL TRANSFER (PMID:12562770); Choline acetyltransferase structure reveals distribution of mutations that cause motor disorders (PMID:15131697); Crystal Structure of Carnitine Acetyltransferase and Implications for the Catalytic Mechanism and Fatty Acid Transport (PMID:12526798); Substrate binding and catalytic mechanism of human choline acetyltransferase. (PMID:17144655)

Catalytic residues:
- Tyr95 (Tyr95 in PDB 1q6x chain A, CATH 3.30.559.70): 
- Pro108 (Pro108 in PDB 1q6x chain A, CATH 3.30.559.70): 
- His334 (His334 in PDB 1q6x chain A, CATH 3.30.559.70): 
- Ser550 (Ser550 in PDB 1q6x chain A, CATH 3.30.559.40):
